glycolipid desaturation

Organism: Arabidopsis thaliana
Source: AraCyc 15.0

Steps:
1. 1-18:1-2-16:0-monogalactosyldiacylglycerol + oxygen + 2 reduced ferredoxin [iron-sulfur] cluster + 2 H+ => 1-18:2-2-16:0-monogalactosyldiacylglycerol + 2 H2O + 2 oxidized ferredoxin [iron-sulfur] cluster (EC 1.14.19.23; RXN-8294)
   enzyme: ω-6 fatty acid desaturase, encoded by fad6 (AT4G30950.1); located in chloroplast; evidence: experimental, PMID 7846158
2. 1-18:2-2-16:0-monogalactosyldiacylglycerol + oxygen + 2 reduced ferredoxin [iron-sulfur] cluster + 2 H+ => 1-18:3-2-16:0-monogalactosyldiacylglycerol + 2 H2O + 2 oxidized ferredoxin [iron-sulfur] cluster (EC 1.14.19.35; RXN-8295)
   enzyme: ω-3 fatty acid desaturase, encoded by fad8 (AT5G05580.1); located in chloroplast; evidence: experimental, PMID 7846164
   enzyme: ω-3 fatty acid desaturase, encoded by fad7 (AT3G11170.1); located in chloroplast; evidence: experimental, PMID 8226956
3. 1-18:3-2-16:0-monogalactosyldiacylglycerol + oxygen + 2 reduced ferredoxin [iron-sulfur] cluster + 2 H+ => 1-18:3-2-16:1-monogalactosyldiacylglycerol + 2 H2O + 2 oxidized ferredoxin [iron-sulfur] cluster (EC 1.14.19.42; RXN-8307)
   enzyme: 1-18:3-2-16:0-monogalactosyldiacylglycerol desaturase, encoded by AT1G06120.1, AT3G15870.1, AT1G06360.2, AT2G31360.1, AT1G06080.1, AT1G06100.1, AT1G06350.1, AT1G06090.1; evidence: computational
   enzyme: palmitate ω-9 desaturase, encoded by fad5 (AT3G15850.1); located in chloroplast; evidence: experimental
4. 1-18:2-2-16:0-monogalactosyldiacylglycerol + oxygen + 2 reduced ferredoxin [iron-sulfur] cluster + 2 H+ => 1-18:2-2-16:1-monogalactosyldiacylglycerol + 2 H2O + 2 oxidized ferredoxin [iron-sulfur] cluster (EC 1.14.19.42; RXN-8304)
   enzyme: 1-18:2-2-16:0-monogalactosyldiacylglycerol desaturase, encoded by AT2G31360.1, AT1G06120.1, AT1G06350.1, AT1G06090.1, AT1G06360.2, AT3G15870.1, AT1G06100.1, AT1G06080.1; evidence: computational
   enzyme: palmitate ω-9 desaturase, encoded by fad5 (AT3G15850.1); located in chloroplast; evidence: experimental
   follows step 1
5. 1-18:1-2-16:0-monogalactosyldiacylglycerol + oxygen + 2 reduced ferredoxin [iron-sulfur] cluster + 2 H+ => 1-18:1-2-16:1-monogalactosyldiacylglycerol + 2 H2O + 2 oxidized ferredoxin [iron-sulfur] cluster (EC 1.14.19.42; RXN-1728)
   enzyme: 1-18:1-2-16:0-monogalactosyldiacylglycerol desaturase, encoded by AT2G31360.1, AT1G06090.1, AT1G06100.1, AT3G15870.1, AT1G06360.2, AT1G06350.1, AT1G06080.1, AT1G06120.1; evidence: computational
   enzyme: palmitate desaturase, encoded by fad5 (AT3G15850.1); located in chloroplast; evidence: experimental
6. 1-18:1-2-16:1-monogalactosyldiacylglycerol + oxygen + 2 reduced ferredoxin [iron-sulfur] cluster + 2 H+ => 1-18:2-2-16:1-monogalactosyldiacylglycerol + 2 H2O + 2 oxidized ferredoxin [iron-sulfur] cluster (EC 1.14.19.23; RXN-8296)
   enzyme: ω-6 fatty acid desaturase, encoded by fad6 (AT4G30950.1); located in chloroplast; evidence: experimental, PMID 7846158
7. 1-18:2-2-16:1-monogalactosyldiacylglycerol + oxygen + 2 reduced ferredoxin [iron-sulfur] cluster + 2 H+ => 1-18:3-2-16:1-monogalactosyldiacylglycerol + 2 H2O + 2 oxidized ferredoxin [iron-sulfur] cluster (EC 1.14.19.35; RXN-8297)
   enzyme: ω-3 fatty acid desaturase, encoded by fad8 (AT5G05580.1); located in chloroplast; evidence: experimental, PMID 7846164
   enzyme: ω-3 fatty acid desaturase, encoded by fad7 (AT3G11170.1); located in chloroplast; evidence: experimental, PMID 8226956
   follows step 4
8. 1-18:3-2-16:1-monogalactosyldiacylglycerol + oxygen + 2 reduced ferredoxin [iron-sulfur] cluster + 2 H+ => 1-18:3-2-16:2-monogalactosyldiacylglycerol + 2 H2O + 2 oxidized ferredoxin [iron-sulfur] cluster (EC 1.14.19.23; RXN-8308)
   enzyme: ω-6 fatty acid desaturase, encoded by fad6 (AT4G30950.1); located in chloroplast; evidence: experimental, PMID 7846158
   follows step 3
9. 1-18:1-2-16:1-monogalactosyldiacylglycerol + oxygen + 2 reduced ferredoxin [iron-sulfur] cluster + 2 H+ => 1-18:1-2-16:2-monogalactosyldiacylglycerol + 2 H2O + 2 oxidized ferredoxin [iron-sulfur] cluster (EC 1.14.19.23; RXN-8302)
   enzyme: ω-6 fatty acid desaturase, encoded by fad6 (AT4G30950.1); located in chloroplast; evidence: experimental, PMID 7846158
   follows step 5
10. 1-18:1-2-16:2-monogalactosyldiacylglycerol + oxygen + 2 reduced ferredoxin [iron-sulfur] cluster + 2 H+ => 1-18:2-2-16:2-monogalactosyldiacylglycerol + 2 H2O + 2 oxidized ferredoxin [iron-sulfur] cluster (EC 1.14.19.23; RXN-8298)
   enzyme: ω-6 fatty acid desaturase, encoded by fad6 (AT4G30950.1); located in chloroplast; evidence: experimental, PMID 7846158
11. 1-18:2-2-16:2-monogalactosyldiacylglycerol + oxygen + 2 reduced ferredoxin [iron-sulfur] cluster + 2 H+ => 1-18:3-2-16:2-monogalactosyldiacylglycerol + 2 H2O + 2 oxidized ferredoxin [iron-sulfur] cluster (EC 1.14.19.35; RXN-8299)
   enzyme: ω-3 fatty acid desaturase, encoded by fad8 (AT5G05580.1); located in chloroplast; evidence: experimental, PMID 7846164
   enzyme: ω-3 fatty acid desaturase, encoded by fad7 (AT3G11170.1); located in chloroplast; evidence: experimental, PMID 8226956
12. 1-18:3-2-16:2-monogalactosyldiacylglycerol + oxygen + 2 reduced ferredoxin [iron-sulfur] cluster + 2 H+ => 1-18:3-2-16:3-monogalactosyldiacylglycerol + 2 H2O + 2 oxidized ferredoxin [iron-sulfur] cluster (EC 1.14.19.35; RXN-8309)
   enzyme: ω-3 fatty acid desaturase, encoded by fad8 (AT5G05580.1); located in chloroplast; evidence: experimental, PMID 7846164
   enzyme: ω-3 fatty acid desaturase, encoded by fad7 (AT3G11170.1); located in chloroplast; evidence: experimental, PMID 8226956
   follows step 8
13. 1-18:1-2-16:2-monogalactosyldiacylglycerol + oxygen + 2 reduced ferredoxin [iron-sulfur] cluster + 2 H+ => 1-18:1-2-16:3-monogalactosyldiacylglycerol + 2 H2O + 2 oxidized ferredoxin [iron-sulfur] cluster (EC 1.14.19.35; RXN-8303)
   enzyme: ω-3 fatty acid desaturase, encoded by fad8 (AT5G05580.1); located in chloroplast; evidence: experimental, PMID 7846164
   enzyme: ω-3 fatty acid desaturase, encoded by fad7 (AT3G11170.1); located in chloroplast; evidence: experimental, PMID 8226956
   follows step 9
14. 1-18:1-2-16:3-monogalactosyldiacylglycerol + oxygen + 2 reduced ferredoxin [iron-sulfur] cluster + 2 H+ => 1-18:2-2-16:3-monogalactosyldiacylglycerol + 2 H2O + 2 oxidized ferredoxin [iron-sulfur] cluster (EC 1.14.19.23; RXN-8300)
   enzyme: ω-6 fatty acid desaturase, encoded by fad6 (AT4G30950.1); located in chloroplast; evidence: experimental, PMID 7846158
15. 1-18:2-2-16:1-monogalactosyldiacylglycerol + oxygen + 2 reduced ferredoxin [iron-sulfur] cluster + 2 H+ => 1-18:2-2-16:2-monogalactosyldiacylglycerol + 2 H2O + 2 oxidized ferredoxin [iron-sulfur] cluster (EC 1.14.19.23; RXN-8305)
   enzyme: ω-6 fatty acid desaturase, encoded by fad6 (AT4G30950.1); located in chloroplast; evidence: experimental, PMID 7846158
   follows step 4
16. 1-18:2-2-16:2-monogalactosyldiacylglycerol + oxygen + 2 reduced ferredoxin [iron-sulfur] cluster + 2 H+ => 1-18:2-2-16:3-monogalactosyldiacylglycerol + 2 H2O + 2 oxidized ferredoxin [iron-sulfur] cluster (EC 1.14.19.35; RXN-8306)
   enzyme: ω-3 fatty acid desaturase, encoded by fad8 (AT5G05580.1); located in chloroplast; evidence: experimental, PMID 7846164
   enzyme: ω-3 fatty acid desaturase, encoded by fad7 (AT3G11170.1); located in chloroplast; evidence: experimental, PMID 8226956
   follows step 10
17. 1-18:2-2-16:3-monogalactosyldiacylglycerol + oxygen + 2 reduced ferredoxin [iron-sulfur] cluster + 2 H+ => 1-18:3-2-16:3-monogalactosyldiacylglycerol + 2 H2O + 2 oxidized ferredoxin [iron-sulfur] cluster (EC 1.14.19.35; RXN-8301)
   enzyme: ω-3 fatty acid desaturase, encoded by fad8 (AT5G05580.1); located in chloroplast; evidence: experimental, PMID 7846164
   enzyme: ω-3 fatty acid desaturase, encoded by fad7 (AT3G11170.1); located in chloroplast; evidence: experimental, PMID 8226956
   follows step 14
18. 1-18:2-2-18:2-monogalactosyldiacylglycerol + oxygen + 2 reduced ferredoxin [iron-sulfur] cluster + 2 H+ => 1-18:3-2-18:2-monogalactosyldiacylglycerol + 2 H2O + 2 oxidized ferredoxin [iron-sulfur] cluster (EC 1.14.19.35; RXN-8366)
   enzyme: ω-3 fatty acid desaturase, encoded by fad8 (AT5G05580.1); located in chloroplast; evidence: experimental, PMID 7846164
   enzyme: ω-3 fatty acid desaturase, encoded by fad7 (AT3G11170.1); located in chloroplast; evidence: experimental, PMID 8226956
19. 1-18:3-2-18:2-monogalactosyldiacylglycerol + oxygen + 2 reduced ferredoxin [iron-sulfur] cluster + 2 H+ => 1-18:3-2-18:3-monogalactosyldiacylglycerol + 2 H2O + 2 oxidized ferredoxin [iron-sulfur] cluster (EC 1.14.99.35; RXN-8369)
   enzyme: ω-3 fatty acid desaturase, encoded by fad7 (AT3G11170.1); located in chloroplast; evidence: experimental, PMID 8226956
   enzyme: ω-3 fatty acid desaturase, encoded by fad8 (AT5G05580.1); located in chloroplast; evidence: experimental, PMID 12232435, 7846164
20. 1-18:2-2-18:2-monogalactosyldiacylglycerol + oxygen + 2 reduced ferredoxin [iron-sulfur] cluster + 2 H+ => 1-18:2-2-18:3-monogalactosyldiacylglycerol + 2 H2O + 2 oxidized ferredoxin [iron-sulfur] cluster (EC 1.14.19.35; RXN-8367)
   enzyme: ω-3 fatty acid desaturase, encoded by fad8 (AT5G05580.1); located in chloroplast; evidence: experimental, PMID 7846164
   enzyme: ω-3 fatty acid desaturase, encoded by fad7 (AT3G11170.1); located in chloroplast; evidence: experimental, PMID 8226956
21. 1-18:2-2-18:3-monogalactosyldiacylglycerol + oxygen + 2 reduced ferredoxin [iron-sulfur] cluster + 2 H+ => 1-18:3-2-18:3-monogalactosyldiacylglycerol + 2 H2O + 2 oxidized ferredoxin [iron-sulfur] cluster (EC 1.14.19.35; RXN-8368)
   enzyme: ω-3 fatty acid desaturase, encoded by fad8 (AT5G05580.1); located in chloroplast; evidence: experimental, PMID 7846164
   enzyme: ω-3 fatty acid desaturase, encoded by fad7 (AT3G11170.1); located in chloroplast; evidence: experimental, PMID 8226956
22. 1-18:1-2-16:0-digalactosyldiacylglycerol + oxygen + 2 reduced ferredoxin [iron-sulfur] cluster + 2 H+ => 1-18:2-2-16:0-digalactosyldiacylglycerol + 2 H2O + 2 oxidized ferredoxin [iron-sulfur] cluster (EC 1.14.19.23; RXN-8363)
   enzyme: ω-6 fatty acid desaturase, encoded by fad6 (AT4G30950.1); located in chloroplast; evidence: experimental, PMID 7846158
23. 1-18:2-2-16:0-digalactosyldiacylglycerol + oxygen + a reduced electron acceptor => 1-18:3-2-16:0-digalactosyldiacylglycerol + 2 H2O + an oxidized electron acceptor (EC 1.14.19.35; RXN-8364)
   enzyme: ω-3 fatty acid desaturase, encoded by fad8 (AT5G05580.1); located in chloroplast; evidence: experimental, PMID 7846164
   enzyme: ω-3 fatty acid desaturase, encoded by fad7 (AT3G11170.1); located in chloroplast; evidence: experimental, PMID 8226956
24. 1-18:2-2-18:2-digalactosyldiacylglycerol + oxygen + 2 reduced ferredoxin [iron-sulfur] cluster + 2 H+ => 1-18:2-2-18:3-digalactosyldiacylglycerol + 2 H2O + 2 oxidized ferredoxin [iron-sulfur] cluster (EC 1.14.19.35; RXN-8313)
   enzyme: ω-3 fatty acid desaturase, encoded by fad7 (AT3G11170.1); located in chloroplast; evidence: experimental, PMID 8226956
   enzyme: ω-3 fatty acid desaturase, encoded by fad8 (AT5G05580.1); located in chloroplast; evidence: experimental, PMID 7846164
25. 1-18:2-2-18:3-digalactosyldiacylglycerol + oxygen + 2 reduced ferredoxin [iron-sulfur] cluster + 2 H+ => 1-18:3-2-18:3-digalactosyldiacylglycerol + 2 H2O + 2 oxidized ferredoxin [iron-sulfur] cluster (EC 1.14.19.35; RXN-8314)
   enzyme: ω-3 fatty acid desaturase, encoded by fad8 (AT5G05580.1); located in chloroplast; evidence: experimental, PMID 7846164
   enzyme: ω-3 fatty acid desaturase, encoded by fad7 (AT3G11170.1); located in chloroplast; evidence: experimental, PMID 8226956
26. 1-18:2-2-18:2-digalactosyldiacylglycerol + oxygen + 2 reduced ferredoxin [iron-sulfur] cluster + 2 H+ => 1-18:3-2-18:2-digalactosyldiacylglycerol + 2 H2O + 2 oxidized ferredoxin [iron-sulfur] cluster (EC 1.14.19.35; RXN-8310)
   enzyme: ω-3 fatty acid desaturase, encoded by fad7 (AT3G11170.1); located in chloroplast; evidence: experimental, PMID 8226956
   enzyme: ω-3 fatty acid desaturase, encoded by fad8 (AT5G05580.1); located in chloroplast; evidence: experimental, PMID 7846164
27. 1-18:3-2-18:2-digalactosyldiacylglycerol + oxygen + 2 reduced ferredoxin [iron-sulfur] cluster + 2 H+ => 1-18:3-2-18:3-digalactosyldiacylglycerol + 2 H2O + 2 oxidized ferredoxin [iron-sulfur] cluster (EC 1.14.19.35; RXN-8311)
   enzyme: ω-3 fatty acid desaturase, encoded by fad7 (AT3G11170.1); located in chloroplast; evidence: experimental, PMID 8226956
   enzyme: ω-3 fatty acid desaturase, encoded by fad8 (AT5G05580.1); located in chloroplast; evidence: experimental, PMID 7846164
28. 1-16:0-2-18:2-digalactosyldiacylglycerol + oxygen + 2 reduced ferredoxin [iron-sulfur] cluster + 2 H+ => 1-16:0-2-18:3-digalactosyldiacylglycerol + 2 H2O + 2 oxidized ferredoxin [iron-sulfur] cluster (EC 1.14.19.35; RXN-8365)
   enzyme: ω-3 fatty acid desaturase, encoded by fad7 (AT3G11170.1); located in chloroplast; evidence: experimental, PMID 8226956
   enzyme: ω-3 fatty acid desaturase, encoded by fad8 (AT5G05580.1); located in chloroplast; evidence: experimental, PMID 7846164

Genes (13): FAD6, FAD8, FAD7, AT1G06120, AT3G15870, AT1G06360, ADS2, FAD5, ADS1, AT1G06100, ADS4, AT1G06090, FdC1

Identifier: PWY-782
Synonyms: fatty acid desaturation; polyunsaturated glycolipid biosynthesis
Pathway class: Glycolipid Biosynthesis
Linked pathways: 1-18:2-2-18:2-monogalactosyldiacylglycerol -> galactolipid biosynthesis I; 1-16:0-2-18:2-digalactosyldiacylglycerol -> galactolipid biosynthesis I; 1-18:1-2-16:0-digalactosyldiacylglycerol -> galactolipid biosynthesis I; 1-18:2-2-18:2-digalactosyldiacylglycerol -> galactolipid biosynthesis I; 1-18:1-2-16:0-monogalactosyldiacylglycerol -> galactolipid biosynthesis I
Evidence: experimental
References: PMID 10677432

Summary:
Fatty acids constitute a major component of plant membranes in the form of glycerolipids, mainly phosphoglycerolipids and glycosylglycerolipids. The majority of them have C16 or C18 carbon chains and are attached to the sn-1 and sn-2 positions of the glycerol backbone. In Arabidopsis, the major fatty acids are C16:0, C16:1, C16:2, C16:3, C18:1, C18:2, and C18:3. Unsaturated fatty acids are significant to membrane functions such as photosynthesis and cold tolerance. C16:3 and C18:3 together make up more than 90% of the fatty acid content of monogalactosyldiacylglycerol (MGDG), a major glycosylglycerolipid of leaf chloroplast membranes. 

C18:1 is desaturated from C18:0 in the form of stearoyl-ACP (oleate biosynthesis I (plants)) and is subsequently incorporated into glycerolipids. The rest of the unsaturated fatty acids, C16:1, C16:2, C16:3, C18:2 and C18:3, on the other hand, are desaturated from C16:0 or C18:1 after C16:0 and C18:1 are incorporated into glycerolipids. These latter desaturation processes are catalyzed by membrane-bound fatty acid desaturases, and occur in chloroplasts and ER. Fatty acid desaturation is best studied in Arabidopsis using desaturase mutants. 

The depicted glycosylglyceride desaturation pathway illustrates the biosynthesis of 18:3-16:3-MGDG and 18:3-18:3-DGDG, the two most abundant glycosylglycerolipid found in chloroplast membranes. It is noteworthy that desaturation occurs on both sn-1 and sn-2 acyl chains, and that the order of the desaturation steps on one chain versus the other is not known. Here, all the possible steps are presented.
